mitochondrial respiratory chain complex III assembly (GO:0034551)
GO-CAM causal activity model. Organism: Schizosaccharomyces pombe.
Gene products: bcs1, cbp3, cbp4, cbp6, cob1, hem15, mzm1, rip1

Activities in causal order:
1. ATP hydrolysis activity, enabled by bcs1 [GO_REF:0000024]
   input: rip1
   occurs in: mitochondrial inner membrane [GO_REF:0000033]
   part of: mitochondrial respiratory chain complex III assembly [GO_REF:0000033]
   is constitutively upstream of step 6 (respiratory chain complex III quinol-cytochrome-c reductase activity) [GO_REF:0000024]
2. protein folding chaperone, enabled by mzm1 [GO_REF:0000033]
   input: rip1
   occurs in: mitochondrial matrix [GO_REF:0000033]
   part of: mitochondrial respiratory chain complex III assembly [GO_REF:0000033]
3. protoporphyrin ferrochelatase activity, enabled by hem15 [GO_REF:0000003, GO_REF:0000116]
   occurs in: matrix side of mitochondrial inner membrane [GO_REF:0000111]
   output: ferroheme b(2-) (located in mitochondrial matrix) [GO_REF:0000003, GO_REF:0000116]
   part of: heme biosynthetic process [GO_REF:0000033]
4. molecular carrier activity, enabled by Cbp3p-Cbp6 complex (made of cbp3, cbp6) [PMID 24841564]
   input: cob1; ferroheme b(2-) (located in mitochondrial matrix) [PMID 24841564]
   occurs in: mitochondrial inner membrane [GO_REF:0000024]
   part of: mitochondrial respiratory chain complex III assembly [PMID 22349564]
   is constitutively upstream of step 5 (cbp4 protein folding chaperone) [GO_REF:0000033, PMID 23007649]
5. protein folding chaperone, enabled by cbp4 [GO_REF:0000051]
   input: cob1
   occurs in: mitochondrial inner membrane [GO_REF:0000024]
   part of: mitochondrial respiratory chain complex III assembly [GO_REF:0000024]
   is constitutively upstream of step 6 (respiratory chain complex III quinol-cytochrome-c reductase activity) [GO_REF:0000015]
6. quinol-cytochrome-c reductase activity, enabled by respiratory chain complex III [GO_REF:0000111]
   occurs in: mitochondrial inner membrane [GO_REF:0000111]
   part of: mitochondrial electron transport, ubiquinol to cytochrome c (part of oxidative phosphorylation) [GO_REF:0000111]